Endoplasmic reticulum (ER) stress and unfolded protein response (UPR)
Endoplasmic Reticulum Stress, Redox, and a Proinflammatory Environment in Athero-Susceptible Endothelium In Vivo at Sites of Complex Hemodynamic Shear Stress. Peter F. Davies, et al. Antioxid Redox Signal. 2011 Sep 1;15(5):1427-1432. PMC3144426, FIG. 1

Endoplasmic reticulum (ER) stress and unfolded protein response (UPR). UPR is activated to restore the ER homeostasis in response to the accumulation of unfolded proteins. The UPR canonical pathway is signaled through the three ER transmembrane sensors: protein kinase-like ER kinase (PERK), inositol requiring kinase 1α (IRE1α), and activating transcription factor 6α (ATF6α).

Candidate Homo sapiens genes, from OCR of the figure and alias matching: ATF6, EIF2A, XBP1, ATF4
